# Carperitide (USAN/INN)
KEGG drug D03328
Also called: Carperitide (genetical recombination) (JAN); Hanp (TN)

Properties:
Formula: C127H203N45O39S3
Exact mass: 3078.4447
Mol weight: 3080.45
Type: Peptide
Sequence: Ser Leu Arg Arg Ser Ser Cys Phe Gly Gly Arg Met Asp Arg Ile Gly Ala Gln Ser Gly Leu Gly Cys Asn Ser Phe Arg Tyr (Disulfide bridge: 7-23)

Efficacy:
Vasodilator, Atrial natriuretic peptide receptor agonist

Targets:
NPR1

Pathways of the targets:
cGMP-PKG signaling pathway (hsa04022)
cAMP signaling pathway (hsa04024)
Vascular smooth muscle contraction (hsa04270)

Classification:
Therapeutic category of drugs in Japan > 2  Agents affecting individual organs > 21  Cardiovascular agents > 217  Vasodilators > 2179  Others
Target-based classification of drugs > Protein kinases > Serine/threonine kinases > Other > NPR1

Comment:
Recombinant of human alpha atrial natriuretic polypeptide (ANP)
Therapeutic category: 2179
Product: D03328<JP>

Cross-references:
CAS: 89213-87-6
PubChem: 17397478
J-GLOBAL: J265.257I
